Relations of Homo sapiens NPDC1 in Comparative Toxicogenomics Database, through Pathway Commons
Gene-to-gene relations here were derived automatically, often by joining two papers through a shared chemical. They need not mean that one gene acts on the other.

NPDC1 has its expression controlled by TGFB1 [PMID 30165855].
NPDC1 is affected by 17beta-estradiol [PMID 30165855]; 4,4'-sulfonyldiphenol [PMID 31601247]; FR900359 [PMID 37730182]; Resveratrol [PMID 23557933]; acrylamide [PMID 32763439]; atrazine [PMID 22378314]; azoxystrobin [PMID 33512557]; benzo[a]pyrene [PMID 27901495]; cadmium atom [PMID 24376830]; copper(II) sulfate [PMID 19549813]; cyclosporin A [PMID 27989131]; deguelin [PMID 33512557]; doxorubicin [PMID 29803840]; hydralazine [PMID 17183730]; picoxystrobin [PMID 33512557]; piroxicam [PMID 21858171]; sodium arsenite [PMID 34032870, 37682722]; temozolomide [PMID 31758290]; valproic acid [PMID 17183730, 25979313, 29154799]; vorinostat [PMID 27188386].